Organism: Mus musculus
Specific function: Component of the BRISC complex, a multiprotein complex that specifically cleaves 'Lys-63'-linked polyubiquitin, leaving the last ubiquitin chain attached to its substrates. May act as a central scaffold protein that assembles the various components of the BRISC complex and retains them in the cytoplasm (By similarity). Plays a role in regulating the onset of apoptosis via its role in modulating 'Lys-63'-linked ubiquitination of target proteins (PubMed:21195082). Required for normal mitotic spindle assembly and microtubule attachment to kinetochores via its role in deubiquitinating NUMA1. Plays a role in interferon signaling via its role in the deubiquitination of the interferon receptor IFNAR1; deubiquitination increases IFNAR1 activities by enhancing its stability and cell surface expression (PubMed:24075985, PubMed:26344097). Down-regulates the response to bacterial lipopolysaccharide (LPS) via its role in IFNAR1 deubiquitination (PubMed:24075985). Required for normal induction of p53/TP53 in response to DNA damage. Independent of the BRISC complex, promotes interaction between USP7 and p53/TP53, and thereby promotes deubiquitination of p53/TP53, preventing its degradation and resulting in increased p53/TP53-mediated transcription regulation and p53/TP53-dependent apoptosis in response to DNA damage (By similarity).

## Associated metabolites
Lipopolysaccharide

## Gene Ontology
Biological process: response to ischemia; protein K63-linked deubiquitination; mitotic spindle assembly; mitotic cell cycle; cellular response to freezing; attachment of spindle microtubules to kinetochore; chromosome segregation; cell division; negative regulation of apoptotic process
Cellular component: cytoplasm; spindle pole; microtubule; BRISC complex; nucleus
Molecular function: microtubule binding; polyubiquitin binding

## References
PMID 15489334, PMID 16141072, PMID 21183079, PMID 21195082, PMID 22974638, PMID 24075985, PMID 26344097

Protein: BRISC complex subunit Abraxas 2 (gene ABRAXAS2, UniProt Q3TCJ1, HMDBP13770); also called Abraxas brother protein 1, Protein FAM175B